Estradiol (part 3 of 36)
Homo sapiens, Comparative Toxicogenomics Database, MeSH D004958

- MDM2 (PMID 12168835)
- TERT (PMID 19501078)

Estradiol results in decreased secretion of protein:
- IL1B, IL1RN (PMID 16934544)
- CXCL8 (PMID 16517565)
- FLT1 (PMID 19828145)
- IGFBP3 (PMID 15809018)
- IL6 (PMID 15528032)
- LHB (PMID 3299987)
- TGFB1 (PMID 16403803)

Estradiol analog results in increased expression of mRNA:
- APAF1, BAX, CASP3, CASP8, CASP9, CYCS (PMID 36460128)
- TFF1 (PMID 12429138)

Estradiol affects the activity of protein:
- AR (PMID 15084347)
- CASP3 (PMID 31278978)
- CAT (PMID 16584521)
- CYP27B1 (PMID 17659868)
- EGF (PMID 19395996)
- ESR1 (PMID 18635651)
- MTOR (PMID 16033851)

Estradiol results in increased expression of protein modified form:
- ATM, H2AX (PMID 25933419)
- MAPK1, MAPK3 (PMID 15319301)
- CASP3 (PMID 20945400)
- IRS1 (PMID 23810794)

Estradiol results in increased expression of protein alternative form:
- MYC, PGR (PMID 15319301)
- CXADR (PMID 18618240)
- ESR1 (PMID 25969534)
- FGFR2 (PMID 18575591)

Estradiol results in increased degradation of protein:
- CDKN1B (PMID 17283133)
- ESR1 (PMID 10922479)
- ESR2 (PMID 14702340)
- PTK2 (PMID 24440569)

Estradiol results in increased methylation of promoter:
- COMT (PMID 30684530)
- EZH2 (PMID 25088689)
- MBD4 (PMID 35747940)
- NFE2L2 (PMID 24894866)

Estradiol results in decreased expression of:
- ABCG2 (PMID 15695404)
- CDKN1A (PMID 23229410)
- ESR1 (PMID 24440569)

Estradiol results in increased cleavage of protein:
- CASP3 (PMID 19347870)
- CCNE1 (PMID 23624423)
- PARP1 (PMID 21732360)

Estradiol results in increased expression of:
- CCND1 (PMID 23229410)
- TERT (PMID 15585566)
- TNF (PMID 20056579)

Estradiol analog binds to protein:
- ESR1, ESR2 (PMID 16728493)
- GPER1 (PMID 29790728)

Estradiol affects the phosphorylation of protein:
- MCM2, NUCLEOLIN, PCYT1A (PMID 27026707)

Estradiol results in increased activity of protein mutant form:
- AR (PMID 12391264)
- ESR1 (PMID 24079358)

Estradiol analog results in decreased expression of mRNA:
- BCL2, BCL2L1 (PMID 36460128)

Estradiol metabolite binds to protein:
- ESR1, ESR2 (PMID 16728493)

Estradiol results in decreased expression of mRNA alternative form:
- ESR2 (PMID 16596234)
- PGR (PMID 15806153)

Estradiol affects the sulfation of protein:
- SULT1A3, SULT1E1 (PMID 11358677)

Estradiol results in increased stability of protein:
- APOB (PMID 11076531)

Estradiol results in decreased expression of mRNA mutant form:
- AR (PMID 15950459)

Estradiol affects the expression of:
- BNIP2 (PMID 11424952)

Estradiol results in decreased cleavage of protein:
- CASP3 (PMID 34724321)

Estradiol metabolite results in increased expression of mRNA:
- CCND1 (PMID 19496085)

Estradiol analog affects the expression of protein:
- CRP (PMID 12876635)

Estradiol results in increased secretion of protein modified form:
- CTSD (PMID 2278856)

Estradiol analog results in increased activity of protein:
- ESR1 (PMID 11331656)

Estradiol results in increased activity of:
- ESR1 (PMID 19950219)

Estradiol results in increased phosphorylation of protein alternative form:
- ESR1 (PMID 15913882)

Estradiol results in increased ubiquitination of protein:
- ESR1 (PMID 12612060)

Estradiol results in increased activity of protein alternative form:
- ESR2 (PMID 17266178)

Estradiol results in increased expression of mRNA mutant form:
- ESR2 (PMID 15207704)

Estradiol results in increased localization of protein:
- ESR2 (PMID 15171712)

Estradiol results in increased acetylation of promoter:
- EZH2 (PMID 25088689)

Estradiol results in increased mutagenesis of gene:
- FAS (PMID 19139166)

Estradiol results in increased acetylation of protein:
- H4C16 (PMID 16489025)

Estradiol results in decreased expression of protein alternative form:
- PGR (PMID 15806153)

Estradiol affects the localization of protein alternative form:
- SET (PMID 36534342)

Interactions in context:
- [Estradiol co-treated with TGFB1 protein] results in decreased expression of A4GALT mRNA (PMID 30165855)
- [Estradiol co-treated with TGFB1 protein] results in increased expression of AADAT mRNA (PMID 30165855)
- [Estradiol co-treated with TGFB1 protein] results in decreased expression of AASS mRNA (PMID 30165855)
- [Progesterone co-treated with Estradiol] results in increased expression of ABAT mRNA (PMID 17404688)
- [Estradiol co-treated with TGFB1 protein] results in increased expression of ABCA1 mRNA (PMID 30165855)
- [Estradiol co-treated with Tetrachlorodibenzodioxin] results in decreased expression of ABCA12 mRNA (PMID 19619570)
- [Estradiol co-treated with TGFB1 protein] results in decreased expression of ABCA12 mRNA (PMID 30165855)
- [Estradiol co-treated with TGFB1 protein] results in decreased expression of ABCA2 mRNA (PMID 30165855)
- [Estradiol binds to ESR2 protein] which results in increased expression of ABCA3 mRNA (PMID 20404318)
- [Estradiol co-treated with TGFB1 protein] results in decreased expression of ABCA3 mRNA (PMID 30165855)
- [Estradiol co-treated with TGFB1 protein] results in decreased expression of ABCA8 mRNA (PMID 30165855)
- [Progesterone co-treated with Estradiol] results in decreased expression of ABCA8 mRNA (PMID 17404688)
- Dactinomycin inhibits the reaction [Estradiol results in increased expression of ABCB1 mRNA] (PMID 19813763)
- Dactinomycin inhibits the reaction [Estradiol results in increased expression of ABCB1 protein] (PMID 19813763)
- EGF protein promotes the reaction [Estradiol results in decreased expression of ABCB1 mRNA] (PMID 24758408)
- ESR1 protein affects the reaction [Estradiol results in decreased expression of ABCB1 protein] (PMID 16925584)
- [Estradiol results in decreased expression of ABCB1 protein] which results in increased uptake of and results in increased susceptibility to Vincristine (PMID 16925584)
- Tamoxifen inhibits the reaction [Estradiol results in decreased expression of ABCB1 protein] (PMID 16925584)
- [Estradiol results in increased expression of ABCC1 mRNA] which results in increased susceptibility to Cisplatin (PMID 28323900)
- [Estradiol results in increased expression of ABCC1 mRNA] which results in increased susceptibility to Doxorubicin (PMID 28323900)
- Fulvestrant inhibits the reaction [Estradiol results in decreased expression of ABCC11 mRNA] (PMID 18310281)
- Tamoxifen inhibits the reaction [Estradiol results in decreased expression of ABCC11 mRNA] (PMID 18310281)
- ABCC3 protein results in increased uptake of Estradiol (PMID 35066093)
- [Cycloheximide co-treated with Estradiol] results in increased expression of ABCC3 mRNA (PMID 15072547)
- [Estradiol co-treated with Tetrachlorodibenzodioxin] results in increased expression of ABCC3 mRNA (PMID 19619570)
- [Progesterone co-treated with Estradiol] results in decreased expression of ABCC3 mRNA (PMID 17404688)
- [Estradiol co-treated with Progesterone] results in increased expression of ABCC4 mRNA (PMID 20660070)
- [Estradiol co-treated with Tetrachlorodibenzodioxin] results in increased expression of ABCC4 mRNA (PMID 19619570)
- [Cycloheximide co-treated with Estradiol] results in decreased expression of ABCC5 mRNA (PMID 15072547)
- [Estradiol co-treated with Tetrachlorodibenzodioxin] results in increased expression of ABCC5 mRNA (PMID 19619570)
- [Estradiol co-treated with Progesterone] results in increased expression of ABCD3 mRNA (PMID 20660070)
- EGF protein promotes the reaction [Estradiol results in increased expression of ABCE1 mRNA] (PMID 24758408)
- [Estradiol co-treated with Progesterone] results in decreased expression of ABCG1 mRNA (PMID 20660070)
- [Estradiol co-treated with TGFB1 protein] results in increased expression of ABCG1 mRNA (PMID 30165855)
- ESR1 protein promotes the reaction [[Estradiol co-treated with Testosterone] results in increased expression of ABCG2 mRNA] (PMID 17823853)
- [Estradiol binds to ESR1 protein] which results in decreased expression of ABCG2 (PMID 15695404)
- [Estradiol co-treated with Testosterone] results in increased expression of ABCG2 mRNA (PMID 17823853)
- [Estradiol co-treated with Testosterone] results in increased expression of ABCG2 protein (PMID 17823853)
- [Estradiol co-treated with Tetrachlorodibenzodioxin] results in increased expression of ABCG2 mRNA (PMID 19619570)
- Estradiol inhibits the reaction [ABCG2 protein affects the transport of 2-amino-1-methyl-6-phenylimidazo(4,5-b)pyridine] (PMID 15365089)
- Estradiol inhibits the reaction [ABCG2 protein results in increased uptake of estrone sulfate] (PMID 22581381)
- [Estradiol results in decreased activity of ABCG2 protein] which results in increased uptake of abacavir (PMID 25844889)
- Flutamide inhibits the reaction [[Estradiol co-treated with Testosterone] results in increased expression of ABCG2 mRNA] (PMID 17823853)
- Flutamide inhibits the reaction [[Estradiol co-treated with Testosterone] results in increased expression of ABCG2 protein] (PMID 17823853)
- Fulvestrant affects the reaction [Estradiol results in decreased expression of ABCG2 protein] (PMID 27036933)
- Fulvestrant inhibits the reaction [[Estradiol co-treated with Testosterone] results in increased expression of ABCG2 mRNA] (PMID 17823853)
- Fulvestrant inhibits the reaction [[Estradiol co-treated with Testosterone] results in increased expression of ABCG2 protein] (PMID 17823853)
- Progesterone inhibits the reaction [Estradiol results in increased expression of ABCG2] (PMID 16849015)
- Tamoxifen inhibits the reaction [Estradiol results in decreased expression of ABCG2] (PMID 15695404)
- [Estradiol co-treated with TGFB1 protein] results in increased expression of ABCG4 mRNA (PMID 30165855)
- [Estradiol co-treated with Progesterone] results in increased expression of ABHD12 mRNA (PMID 20660070)
- [Estradiol co-treated with TGFB1 protein] results in decreased expression of ABHD17C mRNA (PMID 30165855)
- EGF protein promotes the reaction [Estradiol results in increased expression of ABHD2 mRNA] (PMID 24758408)
- [Estradiol co-treated with TGFB1 protein] results in increased expression of ABL1 mRNA (PMID 30165855)
- [Estradiol co-treated with TGFB1 protein] results in increased expression of ABL2 mRNA (PMID 30165855)
- [Estradiol co-treated with Progesterone] results in decreased expression of ABLIM1 mRNA (PMID 20660070)
- [Estradiol co-treated with TGFB1 protein] results in decreased expression of ABLIM1 mRNA (PMID 30165855)
- [Estradiol co-treated with Progesterone] results in increased expression of ABLIM2 mRNA (PMID 20660070)
- [Estradiol co-treated with TGFB1 protein] results in decreased expression of ABLIM2 mRNA (PMID 30165855)
- [Estradiol co-treated with TGFB1 protein] results in increased expression of ABLIM3 mRNA (PMID 30165855)
- [Estradiol co-treated with TGFB1 protein] results in increased expression of ABTB2 mRNA (PMID 30165855)
- [Estradiol co-treated with TGFB1 protein] results in decreased expression of ACADSB mRNA (PMID 30165855)
- [Estradiol co-treated with TGFB1 protein] results in decreased expression of ACBD4 mRNA (PMID 30165855)
- [Estradiol co-treated with TGFB1 protein] results in decreased expression of ACBD7 mRNA (PMID 30165855)
- [Estradiol co-treated with TGFB1 protein] results in increased expression of ACHE mRNA (PMID 30165855)
- [Estradiol co-treated with Tetrachlorodibenzodioxin] results in increased expression of ACKR3 mRNA (PMID 19619570)
- [Estradiol co-treated with TGFB1 protein] results in increased expression of ACKR3 mRNA (PMID 30165855)
- [Estradiol results in increased activity of ACO2 protein] which results in decreased abundance of Reactive Oxygen Species (PMID 18354059)
- [Estradiol co-treated with TGFB1 protein] results in increased expression of ACOT11 mRNA (PMID 30165855)
- EGF protein inhibits the reaction [Estradiol results in increased expression of ACOT6 mRNA] (PMID 24758408)
- [Estradiol co-treated with Norethindrone Acetate] results in increased expression of ACP3 mRNA (PMID 22217510)
- [Estradiol co-treated with TGFB1 protein] results in decreased expression of ACP3 mRNA (PMID 30165855)
- [Progesterone co-treated with Estradiol] results in decreased expression of ACP3 mRNA (PMID 17404688)
- Progesterone inhibits the reaction [Estradiol results in increased expression of ACP3 mRNA] (PMID 21795739)
- [Estradiol co-treated with TGFB1 protein] results in decreased expression of ACP5 mRNA (PMID 30165855)
- [Estradiol co-treated with Norethindrone Acetate] results in increased expression of ACSL1 mRNA (PMID 22217510)
- [Estradiol co-treated with Progesterone] results in increased expression of ACSL1 mRNA (PMID 20660070)
- [Estradiol co-treated with TGFB1 protein] results in decreased expression of ACSL1 mRNA (PMID 30165855)
- [Progesterone co-treated with Estradiol] results in increased expression of ACSL1 mRNA (PMID 17404688)
- [Estradiol co-treated with TGFB1 protein] results in increased expression of ACSL4 mRNA (PMID 30165855)
- [Estradiol co-treated with TGFB1 protein] results in decreased expression of ACSL5 mRNA (PMID 30165855)
- [Estradiol co-treated with Progesterone] results in increased expression of ACSM3 mRNA (PMID 20660070)
- [Estradiol co-treated with TGFB1 protein] results in decreased expression of ACSS1 mRNA (PMID 30165855)
- [Estradiol co-treated with TGFB1 protein] results in increased expression of ACTBL2 mRNA (PMID 30165855)
- 3,3'-diindolylmethane promotes the reaction [Estradiol results in decreased expression of ACTG1 mRNA] (PMID 11179685)
- Tetrachlorodibenzodioxin promotes the reaction [Estradiol results in decreased expression of ACTG1 mRNA] (PMID 11179685)
- [Estradiol co-treated with TGFB1 protein] results in increased expression of ACTN1 mRNA (PMID 30165855)
- [Estradiol co-treated with TGFB1 protein] results in decreased expression of ACTR3C mRNA (PMID 30165855)
- [Estradiol binds to ESR2 protein] which results in increased expression of ACVR1C mRNA (PMID 20404318)
- Estradiol promotes the reaction [ACYP1 protein binds to ESR1 protein] (PMID 27156127)
- [Estradiol co-treated with TGFB1 protein] results in decreased expression of ACYP2 mRNA (PMID 30165855)
- [Estradiol co-treated with Progesterone] results in increased expression of ADA mRNA (PMID 20660070)
- [Estradiol co-treated with Progesterone] results in decreased expression of ADAM12 mRNA (PMID 19406945)
- [Estradiol co-treated with TGFB1 protein] results in increased expression of ADAM12 mRNA (PMID 30165855)
- [Progesterone co-treated with Estradiol] results in decreased expression of ADAM12 mRNA (PMID 17404688)
- [Progesterone co-treated with Estradiol] results in decreased expression of ADAM17 mRNA (PMID 18692832)
- [Estradiol co-treated with TGFB1 protein] results in increased expression of ADAM19 mRNA (PMID 30165855)
- [Estradiol co-treated with TGFB1 protein] results in increased expression of ADAM23 mRNA (PMID 30165855)
- [Estradiol co-treated with Progesterone] results in decreased expression of ADAM28 mRNA (PMID 20660070)
- [Estradiol co-treated with TGFB1 protein] results in decreased expression of ADAM8 mRNA (PMID 30165855)
- [Estradiol co-treated with Bucladesine co-treated with Medroxyprogesterone Acetate] results in decreased expression of ADAMTS1 mRNA (PMID 20823114)
- [Estradiol co-treated with TGFB1 protein] results in increased expression of ADAMTS1 mRNA (PMID 30165855)
- Estradiol inhibits the reaction [Dihydrotestosterone results in increased expression of ADAMTS1 mRNA] (PMID 17018655)
- Estradiol inhibits the reaction [Dihydrotestosterone results in increased expression of ADAMTS1 protein] (PMID 17018655)
- Estradiol inhibits the reaction [Progesterone results in increased expression of ADAMTS1 mRNA] (PMID 17018655)
- Estradiol inhibits the reaction [Progesterone results in increased expression of ADAMTS1 protein] (PMID 17018655)
- [Progesterone co-treated with Estradiol] results in increased expression of ADAMTS1 mRNA (PMID 20226447)
- [Estradiol co-treated with TGFB1 protein] results in increased expression of ADAMTS10 mRNA (PMID 30165855)
- [Estradiol co-treated with TGFB1 protein] results in increased expression of ADAMTS12 mRNA (PMID 30165855)
- CDKN1A promotes the reaction [Estradiol results in increased expression of ADAMTS4 mRNA] (PMID 36142876)
- [Estradiol co-treated with TGFB1 protein] results in increased expression of ADAMTS6 mRNA (PMID 30165855)
- [Estradiol co-treated with TGFB1 protein] results in increased expression of ADAMTS7 mRNA (PMID 30165855)
- [Estradiol co-treated with Progesterone] results in increased expression of ADAMTS8 mRNA (PMID 20660070)
- [Progesterone co-treated with Estradiol] results in decreased expression of ADAMTS8 mRNA (PMID 20226447)
- [Progesterone co-treated with Estradiol] results in increased expression of ADAMTS8 mRNA (PMID 17404688)
- [Estradiol co-treated with Progesterone] results in decreased expression of ADAMTS9 mRNA (PMID 20660070)
- [Estradiol co-treated with TGFB1 protein] results in increased expression of ADAMTSL1 mRNA (PMID 30165855)
- [Estradiol co-treated with TGFB1 protein] results in decreased expression of ADAMTSL4 mRNA (PMID 30165855)
- Estradiol promotes the reaction [ESR2 protein affects the expression of ADAMTSL5 mRNA] (PMID 20404318)
- [Estradiol co-treated with TGFB1 protein] results in decreased expression of ADAP1 mRNA (PMID 30165855)
- [Estradiol co-treated with Progesterone] results in increased expression of ADAP2 mRNA (PMID 20660070)
- hydroquinone inhibits the reaction [Estradiol results in increased expression of ADARB2 mRNA] (PMID 28704378)
- EGF protein promotes the reaction [Estradiol results in increased expression of ADCY3 mRNA] (PMID 24758408)
- EGF protein promotes the reaction [Estradiol results in decreased expression of ADCY6 mRNA] (PMID 24758408)
- [Estradiol co-treated with TGFB1 protein] results in increased expression of ADCY7 mRNA (PMID 30165855)
- [Estradiol co-treated with TGFB1 protein] results in increased expression of ADD2 mRNA (PMID 30165855)
- [Estradiol co-treated with TGFB1 protein] results in increased expression of ADGRA2 mRNA (PMID 30165855)
- [Estradiol co-treated with Progesterone] results in increased expression of ADGRD1 mRNA (PMID 20660070)
- [Estradiol co-treated with TGFB1 protein] results in decreased expression of ADGRE2 mRNA (PMID 30165855)
- [Estradiol co-treated with TGFB1 protein] results in decreased expression of ADGRE5 mRNA (PMID 30165855)
- [Estradiol co-treated with TGFB1 protein] results in decreased expression of ADGRF1 mRNA (PMID 30165855)
- [Estradiol co-treated with TGFB1 protein] results in increased expression of ADGRF4 mRNA (PMID 30165855)
- [Estradiol co-treated with Tetrachlorodibenzodioxin] results in decreased expression of ADGRG6 mRNA (PMID 19619570)
- [Estradiol co-treated with Progesterone] results in decreased expression of ADGRL2 mRNA (PMID 20660070)
- [Estradiol co-treated with TGFB1 protein] results in increased expression of ADGRL4 mRNA (PMID 30165855)
- [Estradiol co-treated with TGFB1 protein] results in decreased expression of ADGRV1 mRNA (PMID 30165855)
- [Estradiol co-treated with TGFB1 protein] results in decreased expression of ADHFE1 mRNA (PMID 30165855)
- [Estradiol co-treated with Progesterone] results in increased expression of ADI1 mRNA (PMID 20660070)
- ADIPOQ protein promotes the reaction [IGF1 protein results in increased abundance of Estradiol] (PMID 19081562)
- [Estradiol co-treated with Tetrachlorodibenzodioxin] results in decreased expression of ADIPOR2 mRNA (PMID 19619570)
- [Progesterone co-treated with Estradiol] results in increased expression of ADIPOR2 mRNA (PMID 17404688)
- [Estradiol co-treated with TGFB1 protein] results in decreased expression of ADIRF mRNA (PMID 30165855)
- [Progesterone co-treated with Estradiol] results in decreased expression of ADIRF mRNA (PMID 17404688)
- CALCA protein modified form inhibits the reaction [ADM protein inhibits the reaction [FSHB protein results in increased secretion of Estradiol]] (PMID 18401014)
- [Estradiol binds to ESR2 protein] which results in decreased expression of ADM mRNA (PMID 20404318)
- [Estradiol co-treated with Norethindrone Acetate] results in increased expression of ADM mRNA (PMID 22217510)
- [Estradiol co-treated with TGFB1 protein] results in increased expression of ADORA1 mRNA (PMID 30165855)
- Estradiol promotes the reaction [ESR1 protein binds to ADORA1 promoter] (PMID 19698761)
- Fulvestrant inhibits the reaction [Estradiol results in increased expression of ADORA1 mRNA] (PMID 31646340)
- [Estradiol co-treated with TGFB1 protein] results in decreased expression of ADORA2B mRNA (PMID 30165855)
- Estradiol promotes the reaction [ESR2 protein results in decreased expression of ADORA2B mRNA] (PMID 20404318)
- [Estradiol co-treated with TGFB1 protein] results in increased expression of ADRA1B mRNA (PMID 30165855)
- EGF protein inhibits the reaction [Estradiol results in increased expression of ADRB1 mRNA] (PMID 24758408)
- [Estradiol co-treated with TGFB1 protein] results in increased expression of ADRB2 mRNA (PMID 30165855)
- [Estradiol co-treated with TGFB1 protein] results in increased expression of AEBP1 mRNA (PMID 30165855)
- [Estradiol co-treated with TGFB1 protein] results in increased expression of AFAP1L1 mRNA (PMID 30165855)
- [Estradiol co-treated with TGFB1 protein] results in increased expression of AFAP1L2 mRNA (PMID 30165855)
- [Estradiol binds to ESR2 protein] which results in increased expression of AFF1 mRNA (PMID 20404318)
- [Estradiol co-treated with Progesterone] results in increased expression of AFP protein (PMID 18497072)
- [Estradiol binds to ESR2 protein] which results in increased expression of AGAP4 mRNA (PMID 20404318)
- [Estradiol co-treated with TGFB1 protein] results in decreased expression of AGBL2 mRNA (PMID 30165855)
- ESR1 protein promotes the reaction [Estradiol results in increased expression of AGER protein] (PMID 15878629)
- Estradiol inhibits the reaction [Hydrogen Peroxide results in increased expression of AGER mRNA] (PMID 36567042)
- Estradiol inhibits the reaction [Hydrogen Peroxide results in increased expression of AGER protein] (PMID 36567042)
- Fulvestrant inhibits the reaction [Estradiol results in increased expression of AGER protein] (PMID 15878629)
- [Estradiol co-treated with TGFB1 protein] results in decreased expression of AGFG2 mRNA (PMID 30165855)
- [Estradiol co-treated with Norethindrone Acetate] results in increased expression of AGO4 mRNA (PMID 22217510)
- [Progesterone co-treated with Estradiol] results in decreased expression of AGPAT4 mRNA (PMID 17404688)
- [Estradiol co-treated with TGFB1 protein] results in decreased expression of AGR2 mRNA (PMID 30165855)
- Estradiol promotes the reaction [ESR1 protein binds to AGR2 promoter] (PMID 20531310)
- Estradiol promotes the reaction [[ESR1 protein binds to AGR2 promoter] which results in increased expression of AGR2 mRNA] (PMID 20531310, 20531310)
- alpha-cyano-(3,4-dihydroxy)-N-benzylcinnamide inhibits the reaction [[Raloxifene Hydrochloride co-treated with Estradiol] inhibits the reaction [AGT protein results in increased phosphorylation of STAT3 protein]] (PMID 17336289)
- ESR1 mutant form inhibits the reaction [Estradiol results in increased expression of AGT mRNA] (PMID 25136773)
- ESR1 protein affects the reaction [Estradiol results in increased expression of AGT mRNA] (PMID 14699072)
- [Estradiol co-treated with TGFB1 protein] results in decreased expression of AGT mRNA (PMID 30165855)
- Estradiol inhibits the reaction [AGT protein results in increased expression of AGTR1 mRNA] (PMID 16097371)
- Estradiol inhibits the reaction [AGT protein results in increased expression of AGTR1 protein] (PMID 16097371)
- Estradiol inhibits the reaction [AGT protein results in increased expression of CYBB mRNA] (PMID 16097371)
- Estradiol inhibits the reaction [AGT protein results in increased expression of CYBB protein] (PMID 16097371)
- Estradiol promotes the reaction [ESR1 protein binds to AGT promoter] (PMID 19698761)
- [Raloxifene Hydrochloride co-treated with Estradiol] inhibits the reaction [AGT protein results in increased phosphorylation of STAT3 protein] (PMID 17336289)
- AHR gene mutant form inhibits the reaction [Estradiol promotes the reaction [Tetrachlorodibenzodioxin promotes the reaction [ARNT protein binds to TFF1 promoter]]] (PMID 24299737)
- AHR gene mutant form inhibits the reaction [Tetrachlorodibenzodioxin promotes the reaction [Estradiol promotes the reaction [ARNT protein binds to TFF1 promoter]]] (PMID 24299737)
- AHR gene mutant form inhibits the reaction [Tetrachlorodibenzodioxin promotes the reaction [Estradiol results in decreased expression of ESR1 protein]] (PMID 24299737)
- AHR gene mutant form promotes the reaction [[Estradiol co-treated with Tetrachlorodibenzodioxin] promotes the reaction [ESR1 protein binds to TFF1 promoter]] (PMID 24299737)
- AHR gene mutant form promotes the reaction [Estradiol promotes the reaction [ESR1 protein binds to TFF1 promoter]] (PMID 24299737)
- AHR mutant form inhibits the reaction [[Estradiol co-treated with triclocarban] results in increased expression of CYP1A1 mRNA] (PMID 23524099)
- AHR protein affects the reaction [Estradiol promotes the reaction [NRIP1 protein binds to HSPB8 promoter]] (PMID 22071320)
- AHR protein affects the reaction [Estradiol promotes the reaction [NRIP1 protein binds to TFF1 promoter]] (PMID 22071320)
- AHR protein affects the reaction [Estradiol promotes the reaction [NRIP1 protein binds to TSKU promoter]] (PMID 22071320)
- AHR protein affects the reaction [Estradiol results in increased expression of BRCA1 mRNA] (PMID 16489025)
- AHR protein affects the reaction [Tetrachlorodibenzodioxin inhibits the reaction [Estradiol results in increased expression of BRCA1 protein]] (PMID 20631324)
- [AHR protein binds to ESR1 protein] affects the reaction [Estradiol results in increased expression of BRCA1 mRNA] (PMID 16489025)
- AHR protein inhibits the reaction [Estradiol results in increased expression of ESR2 mRNA] (PMID 15207704)
- AHR protein inhibits the reaction [Estradiol results in increased expression of HSPB8 mRNA] (PMID 22071320)
- AHR protein inhibits the reaction [Estradiol results in increased expression of PGR mRNA] (PMID 22071320)
- AHR protein inhibits the reaction [Estradiol results in increased expression of TFF1 mRNA] (PMID 22071320)
- AHR protein inhibits the reaction [Estradiol results in increased expression of TSKU mRNA] (PMID 22071320)
- AHR protein promotes the reaction [Tetrachlorodibenzodioxin inhibits the reaction [Estradiol results in increased expression of TFF1 mRNA]] (PMID 22235307, 9166778)
- ARNT gene mutant form inhibits the reaction [Estradiol promotes the reaction [AHR protein binds to CYP1B1 promoter]] (PMID 24299737)
- ARNT gene mutant form inhibits the reaction [Estradiol promotes the reaction [AHR protein binds to GREB1 promoter]] (PMID 24299737)
- ARNT gene mutant form inhibits the reaction [Estradiol promotes the reaction [Tetrachlorodibenzodioxin promotes the reaction [AHR protein binds to GREB1 promoter]]] (PMID 24299737)
- ARNT gene mutant form inhibits the reaction [Estradiol promotes the reaction [Tetrachlorodibenzodioxin promotes the reaction [AHR protein binds to TFF1 promoter]]] (PMID 24299737)
- ARNT gene mutant form inhibits the reaction [Tetrachlorodibenzodioxin promotes the reaction [Estradiol promotes the reaction [AHR protein binds to CYP1B1 promoter]]] (PMID 24299737)
- ARNT gene mutant form inhibits the reaction [Tetrachlorodibenzodioxin promotes the reaction [Estradiol promotes the reaction [AHR protein binds to GREB1 promoter]]] (PMID 24299737)
- ARNT gene mutant form inhibits the reaction [Tetrachlorodibenzodioxin promotes the reaction [Estradiol promotes the reaction [AHR protein binds to TFF1 promoter]]] (PMID 24299737)
- [Estradiol co-treated with Resveratrol] inhibits the reaction [Tetrachlorodibenzodioxin promotes the reaction [AHR protein binds to BRCA1 promoter]] (PMID 20631324)
- [Estradiol co-treated with Tetrachlorodibenzodioxin] results in increased expression of AHR mRNA (PMID 19619570)
- [Estradiol co-treated with TGFB1 protein] results in decreased expression of AHR mRNA (PMID 30165855)
- Estradiol inhibits the reaction [6-methyl-1,3,8-trichlorodibenzofuran results in increased activity of AHR protein] (PMID 15026081)
- Estradiol inhibits the reaction [Tetrachlorodibenzodioxin promotes the reaction [AHR protein binds to BRCA1 promoter]] (PMID 16489025, 20631324)
- Estradiol promotes the reaction [AHR protein binds to CYP1B1 promoter] (PMID 24299737)
- Estradiol promotes the reaction [AHR protein binds to GREB1 promoter] (PMID 24299737)
- Estradiol promotes the reaction [AHR protein binds to HSPB8 promoter] (PMID 22071320)
- Estradiol promotes the reaction [AHR protein binds to TFF1 promoter] (PMID 22071320, 22235307, 24299737)
- Estradiol promotes the reaction [AHR protein binds to TSKU promoter] (PMID 22071320)
- Estradiol promotes the reaction [ESR1 protein binds to AHR protein binds to NRIP1 protein] (PMID 22071320)
- Estradiol promotes the reaction [[ESR1 protein binds to AHR protein binds to NRIP1 protein] which binds to TFF1 promoter] (PMID 22071320)
- Estradiol promotes the reaction [[ESR1 protein binds to AHR protein binds to NRIP1 protein] which binds to TSKU promoter] (PMID 22071320)
- Estradiol promotes the reaction [Tetrachlorodibenzodioxin promotes the reaction [AHR protein binds to CAD promoter]] (PMID 16675542)
- Estradiol promotes the reaction [Tetrachlorodibenzodioxin promotes the reaction [AHR protein binds to CYP1A1 promoter]] (PMID 16675542)
- Estradiol promotes the reaction [Tetrachlorodibenzodioxin promotes the reaction [AHR protein binds to CYP1B1 promoter]] (PMID 24299737)
